Pathway: tricarboxylic acid cycle
Organism: Macaca fascicularis (Crab-eating macaque) (Cynomolgus monkey)

Class: Carbohydrate metabolism

Sub-pathway: isocitrate from oxaloacetate
Step 1 of 2: Citrate synthase, mitochondrial, gene CS, UniProt P0C1Z2, EC 2.3.3.1
  oxaloacetate + acetyl-CoA + H2O = citrate + CoA + H(+) [RHEA:16845]
  Location: Mitochondrion matrix

Sub-pathway: succinate from succinyl-CoA (ligase route)
Step 1 of 1: Succinate--CoA ligase [ADP-forming] subunit beta, mitochondrial, gene SUCLA2, UniProt Q4R517, EC 6.2.1.5, 6.2.1.-, 6.2.1.9
  succinate + ATP + CoA = succinyl-CoA + ADP + phosphate [RHEA:17661]
  (S)-malate + ATP + CoA = (S)-malyl-CoA + ADP + phosphate [RHEA:26193]
  Cofactors: Mg(2+)
  Location: Mitochondrion
  Evidence for the pathway: by sequence model

Sub-pathway: fumarate from succinate (eukaryal route)
Step 1 of 1: Succinate dehydrogenase [ubiquinone] flavoprotein subunit, mitochondrial, gene SDHA, UniProt Q8HXW3, EC 1.3.5.1, 1.1.5.-
  a ubiquinone + succinate = a ubiquinol + fumarate [RHEA:13713]
  a quinone + succinate = fumarate + a quinol [RHEA:40523]
  (R)-malate + a quinone => enol-oxaloacetate + a quinol [RHEA:79827]
  (S)-malate + a quinone => enol-oxaloacetate + a quinol [RHEA:79831]
  Cofactors: FAD
  Regulation: Enol-oxaloacetate inhibits the succinate dehydrogenase activity.
  Location: Mitochondrion inner membrane; Peripheral membrane protein; Matrix side
  Evidence for the pathway: by similarity

Sub-pathway: (S)-malate from fumarate
Step 1 of 1: Fumarate hydratase, mitochondrial, gene FH, UniProt Q60HF9, EC 4.2.1.2
  fumarate + H2O => (S)-malate [RHEA:12460]
  (S)-malate => fumarate + H2O [RHEA:12460]
  Location: [Isoform Mitochondrial]: Mitochondrion. [Isoform Cytoplasmic]: Cytoplasm, cytosol. Nucleus. Chromosome
  Evidence for the pathway: by similarity
